One subsystem of Salb-GEM, a genome-scale metabolic model of Streptomyces albus J1074: 5 reactions and 5 genes.
The model file names no subsystems; reactions are grouped by the subsystem or pathway that their identifiers have in BiGG, VMH, KEGG or MetaCyc, so a group may be only a fragment of its pathway.

1. 3-Sulfino-L-alanine 4-carboxy-lyase, EC 4.1.1.12
   3-Sulfino-L-alanine <-> L-Alanine + Sulfur dioxide  (cytoplasm)
   Genes: XNR_4167
   Note: Additional reactions based on new genes from KEGG

2. Acetyl-CoA:L-homoserine O-acetyltransferase, EC 2.3.1.31
   Acetyl-CoA + L-Homoserine <-> O-Acetyl-L-homoserine + CoA  (cytoplasm)
   Genes: XNR_0868
   Note: Additional reactions based on new genes from KEGG

3. O-acetyl-L-homoserine acetate-lyase (L-homocysteine forming), EC 2.5.1.49
   O-Acetyl-L-homoserine + H+ + Reduced thioredoxin + Thiosulfate <-> Acetate + L-Homocysteine + Sulfite + Oxidized thioredoxin  (cytoplasm)
   Genes: XNR_0869
   Note: Additional reactions based on new genes from KEGG

4. S-adenosyl-L-methionine:DNA (cytosine-5-)-methyltransferase, EC 2.1.1.37
   S-Adenosyl-L-methionine + DNA cytosine <-> S-Adenosyl-L-homocysteine + DNA 5-methylcytosine  (cytoplasm)
   Genes: XNR_1756
   Note: Additional reactions based on new genes from KEGG

5. 2-aminobutanoate:2-oxoglutarate aminotransferase, EC 2.6.1.42
   2-Oxoglutarate + (S)-2-Aminobutanoate <-> 2-Oxobutanoate + L-Glutamate  (cytoplasm)
   Genes: XNR_4438
   Note: Additional reactions based on new genes from KEGG

Subsystem: Cysteine and methionine metabolism